Organism: Homo sapiens

Receptors in cell-cell communication lists:
PTGFR (Prostaglandin F2-alpha receptor): listed by CellChatDB v2; Prostaglandin signalling; non-protein signaling; PMID 34949672, 21508345

Ligand: PGF2a (made or released through CBR1)